IL24: pathway-derived functional interactions
Reactome functional interaction network. Organism: Homo sapiens.

IL24 is acted on by [expression control, same complex, shared input] STAT3.
IL24 is acted on by [expression control] CEBPB, EP300, JUN.
IL24 is functionally linked, without direction, to [same complex, shared input] IL20RA, IL20RB, IL22RA1, JAK1, STAT1.